Growth suppression mediated by p53
Expanding Roles of the E2F-RB-p53 Pathway in Tumor Suppression. Yaxuan Zhou, et al. Biology (Basel). 2023 Dec;12(12). PMC10740672, F8

Mechanism of growth suppression mediated by p53. The P53-mediated induction of p21Cip1, Prl-3, and Ptprv contributes to G1 arrest, and that of 14-3-3 σ, GADD45, and Reprimo contributes to G2/M arrest. P53 also suppresses cell proliferation by inhibiting mTORC and the PI3K pathway

Candidate Homo sapiens genes, from OCR of the figure and alias matching: PTEN, TSC1, TSC2, RHEB
